Pathway: N-acetylneuraminate metabolism
Organism: Asterias rubens (Common European starfish) (Asterias vulgaris)

Class: Amino-sugar metabolism

Member: Cytidine monophosphate-N-acetylneuraminic acid hydroxylase, gene cnh, UniProt Q95V11, EC 1.14.18.2
  CMP-N-acetyl-beta-neuraminate + 2 Fe(II)-[cytochrome b5] + O2 + 2 H(+) = CMP-N-glycoloyl-beta-neuraminate + 2 Fe(III)-[cytochrome b5] + H2O [RHEA:16145] PMID:11589708
  Cofactors: [2Fe-2S] cluster
  Location: Membrane; Single-pass membrane protein
  Function: Sialic acids are components of carbohydrate chains of glycoconjugates and are involved in cell-cell recognition and cell-pathogen interactions. Catalyzes the conversion of CMP-N-acetylneuraminic acid (CMP-Neu5Ac) into its hydroxylated derivative CMP-N-glycolylneuraminic acid (CMP-Neu5Gc), a sialic acid abundantly expressed at the surface of many cells.
